Sesquiterpene Synthase from the Endophytic Fungus Serendipita indica Catalyzes Formation of Viridiflorol
A Sesquiterpene Synthase from the Endophytic Fungus Serendipita indica Catalyzes Formation of Viridiflorol. Fani Ntana, et al. Biomolecules. 2021 Jun;11(6):898. PMC8234273, F5

Proposed biosynthetic pathway leading to the production of viridiflorol. Viridiflorol biosynthesis starts with a 1,10-closure of either E,E-FPP (route a-Clade I, e.g., SiTPS) or (3R)-NPP (route b-Clade II, e.g., AaVS) to form a germacradienyl cation (E,E or Z,E, respectively). Two cyclization events (e.g., 1,11 and 2,6 closure) and additional reactions (e.g., addition of a molecule of water) result to formation of viridiflorol.
